6-Hydroxypseudooxynicotine + 2 H2O <=> 6-Hydroxy-3-succinoylpyridine + Methylamine
KEGG reaction R09471

[Equation]
6-Hydroxypseudooxynicotine + 2 H2O <=> 6-Hydroxy-3-succinoylpyridine + Methylamine

[Compounds]
  H2O (C00001, H2O)
  Methylamine (C00218, CH5N)
  6-Hydroxypseudooxynicotine (C01297, C10H14N2O2)
  6-Hydroxy-3-succinoylpyridine (C19631, C9H9NO4)

[Substrate-product pairs]
  Methylamine / 6-Hydroxypseudooxynicotine (RC00807)
  6-Hydroxypseudooxynicotine / 6-Hydroxy-3-succinoylpyridine (RC03023)

[Pathways]
  Nicotinate and nicotinamide metabolism (map00760)
  Microbial metabolism in diverse environments (map01120)

[Comment]
  multi-step reaction (oxidative deamination, aldehyde oxidation)
  incomplete reaction (unidentified acceptors)
